Ligand: CXCL1
Organism: Homo sapiens
Protein name: Growth-regulated alpha protein

Receptors in cell-cell communication lists:
- CXCR2 (C-X-C chemokine receptor type 2): listed by CellCall (via LIANA), CellChatDB (via LIANA), CellChatDB v2, CellPhoneDB (via LIANA), CellPhoneDB v5, CellTalkDB, Cellinker (via LIANA), ConnectomeDB2025, Guide to Pharmacology (via LIANA), ICELLNET (via LIANA), ICELLNET v2, Kirouac 2010 (via LIANA), LIANA consensus, LRdb, NicheNet v1, NicheNet v2, OmniPath ligrecextra, Pavlicev 2017, Qiao 2014, Ramilowski 2015, connectomeDB2020, iTALK; CXCL signalling; secreted signaling; KEGG: hsa04060; Signaling by Chemokines; ligand-receptor; Chemokine: CXC; secreted ligand; literature supported; stimulation; cytokine; PMID 24218476, 22633458, 8702798, 10699158, 20044480, 1379593, 10188995, 8940121, 8550564, 8137938, 9195914, 8662882, 7592830, 28389721, 12964882, 9126332, 16189514, 12628493, 9260277, 12549928, 10216072, 38309677
- CXCR1 (C-X-C chemokine receptor type 1): listed by CellCall (via LIANA), CellChatDB (via LIANA), CellChatDB v2, CellPhoneDB (via LIANA), CellPhoneDB v5, CellTalkDB, Cellinker (via LIANA), ConnectomeDB2025, ICELLNET v2, LIANA consensus, LRdb, NicheNet v1, NicheNet v2, OmniPath ligrecextra, Pavlicev 2017, Qiao 2014, Ramilowski 2015, connectomeDB2020, iTALK; CXCL signalling; secreted signaling; KEGG: hsa04060; Signaling by Chemokines; ligand-receptor; Chemokine: CXC; secreted ligand; literature supported; stimulation; cytokine; PMID 24218476, 1379593, 10699158, 20044480, 12964882, 8702798, 8137938, 9373270, 9195914, 8550564, 8940121, 16189514, 9260277, 10188995
- ACKR1 (Atypical chemokine receptor 1): listed by CellChatDB (via LIANA), CellChatDB v2, CellPhoneDB (via LIANA), CellPhoneDB v5, CellTalkDB, Cellinker (via LIANA), ConnectomeDB2025, HPMR (via LIANA), ICELLNET (via LIANA), ICELLNET v2, LIANA consensus, LRdb, NicheNet v2, OmniPath ligrecextra, Qiao 2014, connectomeDB2020; CXCL signalling; secreted signaling; Signaling by Chemokines; ligand-receptor; Chemokine: CXC; secreted ligand; stimulation; PMID 26740381, 24218476, 22633458, 24625696, 10699158, 12734373, 7592830, 13679391, 8132497, 9195930
- ADRA2A (Alpha-2A adrenergic receptor): listed by CellTalkDB, LIANA consensus, LRdb, OmniPath ligrecextra; PMID 32196115
- GRM7 (Metabotropic glutamate receptor 7): listed by CellTalkDB, LIANA consensus, LRdb, OmniPath ligrecextra; PMID 32196115
- MTNR1A (Melatonin receptor type 1A): listed by CellTalkDB, LIANA consensus, LRdb, OmniPath ligrecextra; PMID 32196115
- DARC: listed by Ramilowski 2015, iTALK; literature supported; cytokine
- NA: listed by iTALK; cytokine